MNXR159405: 2-lysophosphatidylethanolamine O-acyl transferase (18:1(9Z)/20:4(5Z,8Z,11Z,14Z))

Reaction: Phosphatidylethanolamine(18:1(9Z)/20:4(5Z,8Z,11Z,14Z)) + CoA = (5Z,8Z,11Z,14Z)-eicosatetraenoyl-CoA + 1-Oleoylglycerophosphoethanolamine (Delta 9)
Not balanced or not checked.
Compounds:
- Phosphatidylethanolamine(18:1(9Z)/20:4(5Z,8Z,11Z,14Z)) (MNXM1093882; biggM:pe1819Z204n6)
- CoA (MNXM727276; chebi:57287), C21H32N7O16P3S, charge -4, SMILES CC(C)(COP(=O)([O-])OP(=O)([O-])OC[C@H]1O[C@@H](N2C=NC3=C2N=CN=C3N)[C@H](O)[C@@H]1OP(=O)([O-])[O-])[C@@H](O)C(=O)NCCC(=O)NCCS
- (5Z,8Z,11Z,14Z)-eicosatetraenoyl-CoA (MNXM1104493; chebi:57368), C41H62N7O17P3S, charge -4, SMILES CCCCC/C=C\C/C=C\C/C=C\C/C=C\CCCC(=O)SCCNC(=O)CCNC(=O)[C@H](O)C(C)(C)COP(=O)([O-])OP(=O)([O-])OC[C@H]1O[C@@H](N2C=NC3=C2N=CN=C3N)[C@H](O)[C@@H]1OP(=O)([O-])[O-]
- 1-Oleoylglycerophosphoethanolamine (Delta 9) (MNXM9584; biggM:peole_hs), C23H46NO7P, charge 0, SMILES CCCCCCCC/C=C/CCCCCCCC(=O)OCC(O)COP(=O)(O)OCCN

The same reaction in each source database:
- BiGG LPEAT_OLE_ARA_sn2_c (2-lysophosphatidylethanolamine O-acyl transferase (18:1(9Z)/20:4(5Z,8Z,11Z,14Z))): Coenzyme A + Phosphatidylethanolamine(18:1(9Z)/20:4(5Z,8Z,11Z,14Z)) = C20:4-CoA + 1-Acyl-sn-glycero-3-phosphoethanolamine (n-C18:1)
